MNXR170664: reaction in the MetaNetX namespace

Reaction: a 3-O-[beta-D-galactosyl-(1->3)-N-acetyl-alpha-D-galactosaminyl]-L-threonyl-[protein] + CMP-N-acetyl-beta-neuraminate = a 3-O-[N-acetyl-alpha-neuraminyl-(2->3)-beta-D-galactosyl-(1->3)-N-acetyl-alpha-D-galactosaminyl]-L-threonyl-[protein] + CMP
Not balanced or not checked.
Compounds:
- a 3-O-[beta-D-galactosyl-(1->3)-N-acetyl-alpha-D-galactosaminyl]-L-threonyl-[protein] (MNXM1090780; rheaG:13923)
- CMP-N-acetyl-beta-neuraminate (MNXM1103953; chebi:57812), C20H29N4O16P, charge -2, SMILES CC(=O)N[C@H]1[C@H]([C@H](O)[C@H](O)CO)O[C@](OP(=O)([O-])OC[C@H]2O[C@@H](N3C=CC(N)=NC3=O)[C@H](O)[C@@H]2O)(C(=O)[O-])C[C@@H]1O
- a 3-O-[N-acetyl-alpha-neuraminyl-(2->3)-beta-D-galactosyl-(1->3)-N-acetyl-alpha-D-galactosaminyl]-L-threonyl-[protein] (MNXM1090885; rheaG:14417)
- CMP (MNXM1103302; chebi:60377), C9H12N3O8P, charge -2, SMILES NC1=NC(=O)N([C@@H]2O[C@H](COP(=O)([O-])[O-])[C@@H](O)[C@H]2O)C=C1

The same reaction in each source database:
- Rhea 56208: a 3-O-[beta-D-galactosyl-(1->3)-N-acetyl-alpha-D-galactosaminyl]-L-threonyl-[protein] + CMP-N-acetyl-beta-neuraminate = a 3-O-[N-acetyl-alpha-neuraminyl-(2->3)-beta-D-galactosyl-(1->3)-N-acetyl-alpha-D-galactosaminyl]-L-threonyl-[protein] + CMP + H(+)
